Relations of Homo sapiens SILC1 in Comparative Toxicogenomics Database, through Pathway Commons

SILC1 is affected by aflatoxin B1 [PMID 27153756]; benzo[a]pyrene [PMID 27901495]; triclosan [PMID 30510588].